Published model T_Maritima: Nucleotide interconversion
Organism: Thermotoga maritima MSB8
1 reaction and 1 gene.
The model file names no subsystems; reactions are grouped by the subsystem or pathway that their identifiers have in BiGG, VMH, KEGG or MetaCyc, so a group may be only a fragment of its pathway.

- ATP + UMP → ADP + UDP in the cytoplasm. uridylate kinase (UMP), encoded by TM_1443.